# membrane fusion protein, multidrug efflux system
KEGG ortholog K18990
Symbol: vexE

Functional classification:
  KEGG Orthology (KO) > Brite Hierarchies > Protein families: signaling and cellular processes > Transporters
  Transporters > Other transporters > Accessory factors involved in transport

Cross-references:
  COG: COG0845
  TC: 8.A.1 2.A.6.2.30

References:
  Rahman MM et al. Molecular cloning and characterization of all RND-type efflux transporters in Vibrio cholerae non-O1. Microbiol Immunol 51:1061-70 (2007) PMID:18037783
